Kinetic measurements of one enzymatic reaction
Mus musculus: enzyme, Slc36a2 (Q8BHK3). Source: Functional characterization of two novel mammalian electrogenic proton-dependent amino acid cotransporters (PMID 11959859).
  forward direction; rate law Michaelis-Menten; recombinant; pH 6.5; Km(Glycine) 0.00059 ± 4e-05 M
Mus musculus: enzyme, Slc36a1 (Q8K4D3). Source: Functional characterization of two novel mammalian electrogenic proton-dependent amino acid cotransporters (PMID 11959859).
  forward direction; rate law Michaelis-Menten; recombinant; pH 6.5; Km(Glycine) 0.007 ± 0.0007 M
Rattus norvegicus: enzyme, Slc7a8 (Q9WVR6), Slc3a2 (Q794F9), Slc7a8 (Q9WVR6). Source: Identification and functional characterization of a Na+-independent neutral amino acid transporter with broad substrate selectivity (PMID 10391916).
  forward direction; tissue small intestine; rate law Michaelis-Menten; recombinant; pH 7.4; concentration(Glycine) 3e-06 to 0.003 M, Km(Glycine) 0.000265 M
Rattus norvegicus:
  forward direction; rate law Michaelis-Menten; recombinant; pH 7.4, 37 °C; Vmax 4.667e-07 mol s^-1 g^-1, Km(Glycine) 0.000123 M, concentration(Glycine) 0 to 0.0025 M
Spinacia oleracea: enzyme. Source: Transport of glycine, serine, and proline into spinach leaf mitochondria (PMID 6416178).
  forward direction; tissue leaf; rate law Michaelis-Menten; pH 7.2, 22 °C; unknown 4.667e-05 l g^-1 s^-1, Km(Glycine) 7e-05 M, concentration(Glycine) 1e-05 to 0.0001 M, Vmax 1.333e-08 mol s^-1 g^-1

Reaction: Glycine <-> Glycine (SABIO-RK)